A human signalling or metabolic network element (an asterisk marks a variant)

## Definition
EGFR* -> GRB2 -> SOS -> RAS -> RAF -> MEK -> ERK -> CCND1

## Steps
(1) EGFR* activates GRB2.
(2) GRB2 activates SOS (SOS1, SOS2).
(3) SOS activates RAS (HRAS, KRAS, NRAS).
(4) RAS activates RAF (ARAF, BRAF, RAF1).
(5) RAF activates MEK (MAP2K1, MAP2K2).
(6) MEK activates ERK (MAPK1, MAPK3).
(7) ERK activates CCND1.

## Variants
  1956v2 (EGFR*)  EGFR mutation in non-small cell lung cancer
  1956v3 (EGFR*)  First generation TKI-resistant EGFR mutation

## Genes
  EGFR; epidermal growth factor receptor (GeneID 1956)
  GRB2; growth factor receptor bound protein 2 (GeneID 2885)
  SOS1; SOS Ras/Rac guanine nucleotide exchange factor 1 (GeneID 6654)
  SOS2; SOS Ras/Rho guanine nucleotide exchange factor 2 (GeneID 6655)
  HRAS; HRas proto-oncogene, GTPase (GeneID 3265)
  KRAS; KRAS proto-oncogene, GTPase (GeneID 3845)
  NRAS; NRAS proto-oncogene, GTPase (GeneID 4893)
  ARAF; A-Raf proto-oncogene, serine/threonine kinase (GeneID 369)
  BRAF; B-Raf proto-oncogene, serine/threonine kinase (GeneID 673)
  RAF1; Raf-1 proto-oncogene, serine/threonine kinase (GeneID 5894)
  MAP2K1; mitogen-activated protein kinase kinase 1 (GeneID 5604)
  MAP2K2; mitogen-activated protein kinase kinase 2 (GeneID 5605)
  MAPK1; mitogen-activated protein kinase 1 (GeneID 5594)
  MAPK3; mitogen-activated protein kinase 3 (GeneID 5595)
  CCND1; cyclin D1 (GeneID 595)

Name of this network: Mutation-activated EGFR to RAS-ERK signaling pathway
KEGG network element N00014, Homo sapiens
Type: Variant

## Network maps
  Non-small cell lung cancer (nt06266)
  ERK signaling (cancer) (nt06210)

## Pathways
  Non-small cell lung cancer (hsa05223)

## Diseases
  Non-small cell lung cancer (H00014)

## References
  Osada H and Takahashi T. Genetic alterations of multiple tumor suppressors and oncogenes in the carcinogenesis and progression of lung cancer. Oncogene 21:7421-34 (2002) doi:10.1038/sj.onc.1205802
  Hirsch FR et al. Epidermal growth factor family of receptors in preneoplasia and lung cancer: perspectives for targeted therapies. Lung Cancer 41 Suppl 1:S29-42 (2003) doi:10.1016/S0169-5002(03)00137-5
